Organism: Homo sapiens

Regulation collected from pathway and interaction resources:
- hsa-miR-24-3p targets the mRNA of [this gene product] [miRTarBase; PMID 19748357]
- Binding partners, no direction known: RPN1 [HINT, IntAct; PMID 31831667, 35271311, 30021884]

Intercellular roles and location: intracellular, transmembrane, transmembrane predicted

Target: MLEC
Identifier: Q14165
Protein name: Malectin